Application of extracorporeal shock wave therapy in nervous system diseases: A review
Application of extracorporeal shock wave therapy in nervous system diseases: A review. Juan Guo, et al. Front Neurol. 2022;13:963849. PMC9428455, F4

PI3K-AKT-eNOS and ERK 1/2 signaling pathway induced by ESWT could promote angiogenesis through endothelial cells migration.

Possible Homo sapiens genes, matched automatically to the figure's text: EPHB2, MAPK1, MAPK3, VEGFA, NOS3, ENO4, PIK3CA, PIK3CB, PIK3CD, PIK3CG, PIK3R3, PIK3R4, PIK3R5, PIK3R6, PIK3R1, PIK3R2, AKT1, AKT2, AKT3, KDR, MAP2K1, MAP2K2
